Therapeutic modulation of the AP C3 convertase activity
Manipulating the mediator: modulation of the alternative complement pathway C3 convertase in health, disease and therapy. Daniel Ricklin. Immunobiology. ;217(11):1057-1066. PMC3521040, Figure 3

Therapeutic modulation of the AP C3 convertase activity. (A) Soluble and targeted RCA constructs for convertase inhibition via decay acceleration (DAA) and cofactor activity (CA). Grey arrows signify targeting to sites of ongoing complement activation (iC3b, C3dg) and/or self-pattern (GAG); red, pink, and cyan circles represent regulatory, recognition, and receptor domains, respectively. (B) Protein-protein interaction inhibitors based on therapeutic antibodies, proteins and peptides. Though only labeled on C3, compstatin and its analogs bind to both C3 and C3b. (C) Theoretical structural model of native C3 binding to C3bBb (as suggested in (); combined from PDB structures 2WIN and 2A73) and superimposition of the co-crystal structures of the three C3b-binding inhibitors compstatin (PDB 2QKI), CRIg (PDB 2ICF) and S77 (PDB 3G6J).

Possible Homo sapiens genes, matched automatically to the figure's text: FANCB, FH, C3
